Adamts1 (MGI:MGI:109249)
GO-CAM causal activity model. Organism: Mus musculus.

Annotated activities:
- Adamts1 has heparin binding [PMID 9593739]
- Adamts1 has metalloendopeptidase activity [GO_REF:0000008]
- Adamts1 has metalloendopeptidase activity; input Acan [PMID 16061471]
- Adamts1 has metalloendopeptidase activity; input Acan; occurs in metanephros [PMID 16061471]
- Adamts1 acts causally upstream of or within ovulation from ovarian follicle [PMID 14668204]
- Adamts1 acts causally upstream of or within kidney development [PMID 14668204]
- Adamts1 acts causally upstream of or within heart trabecula formation [PMID 18267097]
- Adamts1 acts causally upstream of or within kidney development (results in development of metanephros) [PMID 16061471]
- Adamts1 acts causally upstream of or within negative regulation of angiogenesis [PMID 10438512]
- Adamts1 has protein binding; input Fbln1 [PMID 16061471]
Other statements:
- Adamts1 (located in basement membrane (part of metanephros)) [PMID 16061471]
- Adamts1 (located in cytoplasmic vesicle) [PMID 12907688]
- Adamts1 (located in extracellular matrix) [PMID 9593739]